A pathway curated in 6 organisms.

Members:
- Isoflavone reductase homolog A622 (EC 1.3.1.-), 3 proteins
- Nicotine N-demethylase CYP82E4 (EC 1.14.14.-), 2 proteins: (S)-nicotine + reduced [NADPH--hemoprotein reductase] + O2 = (S)-nornicotine + formaldehyde + oxidized [NADPH--hemoprotein reductase] + H2O + H(+)
- Putrescine N-methyltransferase 1 (EC 2.1.1.53), 2 proteins: putrescine + S-adenosyl-L-methionine = N-methylputrescine + S-adenosyl-L-homocysteine + H(+)
- Putrescine N-methyltransferase 2 (EC 2.1.1.53), 2 proteins: putrescine + S-adenosyl-L-methionine = N-methylputrescine + S-adenosyl-L-homocysteine + H(+)
- Putrescine N-methyltransferase 3 (EC 2.1.1.53), 2 proteins: putrescine + S-adenosyl-L-methionine = N-methylputrescine + S-adenosyl-L-homocysteine + H(+)
- Quinolinate synthase, chloroplastic (EC 2.5.1.72), 2 proteins: iminosuccinate + dihydroxyacetone phosphate = quinolinate + phosphate + 2 H2O + H(+)
- Isoflavone reductase homolog A622-like (EC 1.3.1.-), 1 protein
- Arginine decarboxylase 1A, chloroplastic (EC 4.1.1.19), 1 protein: L-arginine + H(+) = agmatine + CO2
- Arginine decarboxylase 1B, chloroplastic (EC 4.1.1.19), 1 protein: L-arginine + H(+) = agmatine + CO2
- L-aspartate oxidase 2-a, chloroplastic (EC 1.4.3.16), 1 protein: L-aspartate + O2 = iminosuccinate + H2O2
- L-aspartate oxidase 2-b, chloroplastic (EC 1.4.3.16), 1 protein: L-aspartate + O2 = iminosuccinate + H2O2
- Berberine bridge enzyme-like A (EC 1.1.1.-), 1 protein
- Berberine bridge enzyme-like B (EC 1.1.1.-), 1 protein
- Berberine bridge enzyme-like C-1 (EC 1.1.1.-), 1 protein
- Berberine bridge enzyme-like D-1 (EC 1.1.1.-), 1 protein
- Cytochrome P450 82E3 (EC 1.14.14.-), 1 protein
- Diamine oxidase [copper-containing] 1, peroxisomal (EC 1.4.3.-, 1.4.3.21), 1 protein: a primary methyl amine + O2 + H2O = an aldehyde + H2O2 + NH4(+); N-methylputrescine + O2 + H2O = 4-methylaminobutanal + H2O2 + NH4(+)
- Berberine bridge enzyme-like C-2 (EC 1.1.1.-), 1 protein
- Berberine bridge enzyme-like D-2 (EC 1.1.1.-), 1 protein
- N-methylputrescine oxidase 1, peroxisomal (EC 1.4.3.-, 1.4.3.21), 1 protein: a primary methyl amine + O2 + H2O = an aldehyde + H2O2 + NH4(+); N-methylputrescine + O2 + H2O = 4-methylaminobutanal + H2O2 + NH4(+)
- Ornithine decarboxylase 1A, chloroplastic (EC 4.1.1.17), 1 protein: L-ornithine + H(+) = putrescine + CO2
- Ornithine decarboxylase 1B, chloroplastic (EC 4.1.1.17), 1 protein: L-ornithine + H(+) = putrescine + CO2
- Putrescine N-methyltransferase 4 (EC 2.1.1.53), 1 protein: putrescine + S-adenosyl-L-methionine = N-methylputrescine + S-adenosyl-L-homocysteine + H(+)
- Quinolinate phosphoribosyltransferase [decarboxylating] 1a (EC 2.4.2.19), 1 protein: nicotinate beta-D-ribonucleotide + CO2 + diphosphate = quinolinate + 5-phospho-alpha-D-ribose 1-diphosphate + 2 H(+)
- Quinolinate phosphoribosyltransferase [decarboxylating] 1b (EC 2.4.2.19), 1 protein: nicotinate beta-D-ribonucleotide + CO2 + diphosphate = quinolinate + 5-phospho-alpha-D-ribose 1-diphosphate + 2 H(+)
- Quinolinate phosphoribosyltransferase [decarboxylating] 2a, mitochondrial (EC 2.4.2.19), 1 protein: nicotinate beta-D-ribonucleotide + CO2 + diphosphate = quinolinate + 5-phospho-alpha-D-ribose 1-diphosphate + 2 H(+)
- Quinolinate phosphoribosyltransferase [decarboxylating] 2b, mitochondrial (EC 2.4.2.19), 1 protein: nicotinate beta-D-ribonucleotide + CO2 + diphosphate = quinolinate + 5-phospho-alpha-D-ribose 1-diphosphate + 2 H(+)
- Nicotine N-demethylase CYP82E3 (EC 1.14.14.-), 1 protein: (S)-nicotine + reduced [NADPH--hemoprotein reductase] + O2 = (S)-nornicotine + formaldehyde + oxidized [NADPH--hemoprotein reductase] + H2O + H(+)
- Ornithine decarboxylase, chloroplastic (EC 4.1.1.17), 1 protein: L-ornithine + H(+) = putrescine + CO2
- Quinolinate phosphoribosyltransferase [decarboxylating] 1 (EC 2.4.2.19), 1 protein: nicotinate beta-D-ribonucleotide + CO2 + diphosphate = quinolinate + 5-phospho-alpha-D-ribose 1-diphosphate + 2 H(+)
- Quinolinate phosphoribosyltransferase [decarboxylating] 2, mitochondrial (EC 2.4.2.19), 1 protein: nicotinate beta-D-ribonucleotide + CO2 + diphosphate = quinolinate + 5-phospho-alpha-D-ribose 1-diphosphate + 2 H(+)
- Ornithine decarboxylase, chloroplastic (EC 4.1.1.17, 4.1.1.18), 1 protein: L-lysine + H(+) = cadaverine + CO2; L-ornithine + H(+) = putrescine + CO2

Pathway: nicotine biosynthesis (alkaloid biosynthesis).
